MNXR167981: reaction in the MetaNetX namespace

Reaction: 1-O-methyl-(12S)-hydroperoxy-(5Z,8Z,10E,14Z)-eicosatetraenoate (MNXM146697) = 1-O-methyl-(5Z,8Z,11Z,14Z)-eicosatetraenoate (MNXM728176) + O2 (MNXM735438)
Mass and charge balanced.
Compounds:
- 1-O-methyl-(12S)-hydroperoxy-(5Z,8Z,10E,14Z)-eicosatetraenoate (MNXM146697; chebi:78035), C21H34O4, charge 0, SMILES CCCCC/C=C\C[C@@H](/C=C/C=C\C/C=C\CCCC(=O)OC)OO
- 1-O-methyl-(5Z,8Z,11Z,14Z)-eicosatetraenoate (MNXM728176; chebi:78033), C21H34O2, charge 0, SMILES CCCCC/C=C\C/C=C\C/C=C\C/C=C\CCCC(=O)OC
- O2 (MNXM735438; chebi:15379), O2, charge 0, SMILES O=O

The same reaction in each source database:
- Rhea 41315: 1-O-methyl-(5Z,8Z,11Z,14Z)-eicosatetraenoate + O2 = 1-O-methyl-(12S)-hydroperoxy-(5Z,8Z,10E,14Z)-eicosatetraenoate
